Pharmacoepigenomics informatics pipeline defines a pathway of novel and known warfarin pharmacogenomics variants
The pharmacoepigenomics informatics pipeline defines a pathway of novel and known warfarin pharmacogenomics variants. Ari Allyn-Feuer, et al. Pharmacogenomics. 2018 Apr;19(5):413-434. PMC6021929, Figure 5.

Pathway mapping results of warfarin response genes. IPA connects a warfarin pathway discovered by the PIP, with 31 genes and a p-value less than 1E-65. Genes include: ABO, AKR1C3, CFHR5, CYP2C8, CYP2C9, CYP2C19, CYP4F2, F5, F7, F10, F11, F13A1, FGA, FGG, FMO5, HRG, KNG1, LYZ, ORM1, PCGF3, PROCR, PRSS8, PRSS53, SLC44A2, SPHK1, STX4, SURF4, TRPC4AP, USP7, VKORC1 and VWF. Previously reported warfarin response genes are in black, and new genes are in red. Gene classes and relationship types are designated with line types and gene glyphs as shown in the legend and described in the IPA® documentation [].IPA®: Ingenuity®Pathway Analysis; PIP: Pharmacoepigenomics informatics pipeline.

Text mining of the figure suggests these Homo sapiens genes: MAPK3, AKT2, APOA1, EPO, MAPK1, SURF4, AKT1, CLU, ALB, PRSS3, AKT3, RIT1, PCGF3, APOE, USP7, PRSS53, APOA2, KNG1, NR1I2
